4-hydroxyphenylpyruvate dioxygenase (hpd, PA0865)

Organism: Pseudomonas aeruginosa PAO1
Location: Cytoplasmic
General function: cellular amino acid metabolic process, aromatic amino acid family metabolic process, oxidation-reduction process
Specific function: transferase activity, transferring pentosyl groups, 4-hydroxyphenylpyruvate dioxygenase activity, oxidoreductase activity, acting on single donors with incorporation of molecular oxygen

Reactions
4-hydroxyphenylpyruvate + oxygen => CO 2 + homogentisate
4-hydroxyphenylpyruvate + oxygen => CO2 + homogentisate

Gene Ontology
Function: transferase activity, transferring pentosyl groups; 4-hydroxyphenylpyruvate dioxygenase activity; oxidoreductase activity, acting on single donors with incorporation of molecular oxygen
Process: cellular amino acid metabolic process; aromatic amino acid family metabolic process; oxidation-reduction process